MNXR151250: reaction in the MetaNetX namespace

Reaction: 2 H(+) (MNXM1) + ecdysone (MNXM727021) + phosphate (MNXM9) = Ecdysone 22-phosphate (MNXM737551) + H2O (WATER)
Mass and charge balanced.
Compounds:
- H(+) (MNXM1; mnx:PROTON), H, charge 1, SMILES [H+]
- ecdysone (MNXM727021; chebi:16688), C27H44O6, charge 0, SMILES C[C@H]([C@H](O)CCC(C)(C)O)[C@H]1CC[C@@]2(O)C3=CC(=O)[C@@H]4C[C@@H](O)[C@@H](O)C[C@]4(C)[C@H]3CC[C@]12C
- phosphate (MNXM9; chebi:43474), HO4P, charge -2, SMILES [H]OP(=O)([O-])[O-]
- Ecdysone 22-phosphate (MNXM737551; sabiorkM:20843), C27H45O9P, charge 0, SMILES C[C@H](C(CCC(C)(C)O)OP(=O)(O)O)[C@H]1CCC2(O)C3=CC(=O)[C@@H]4C[C@@H](O)[C@@H](O)C[C@]4(C)[C@H]3CC[C@]12C
- H2O (WATER; mnx:WATER), H2O, charge 0, SMILES [H]O[H]
EC numbers: 3.1.3

The same reaction in each source database:
- SABIO-RK 6845: H2O + Ecdysone 22-phosphate = Phosphate + Ecdysone
